HOXA5: pathway-derived functional interactions
Reactome functional interaction network. Organism: Homo sapiens.

- HOXA5 acts on [expression control] NCAM1, TH.
- HOXA5 is acted on by [expression control] CTCF, RAD21, TCF12.